Level of organisation: Tissue
Cell type: oocyte
Component: process steroid hormone receptor activity (GO:0003707), object steroid hormone (CHEBI:26764), action decreased
Component: process signaling (GO:0023052), object steroid hormone (CHEBI:26764), action decreased
Upstream events: Reduced, Maturation inducing steroid, plasma
Downstream events: Increased, cyclic adenosine monophosphate; Upregulated, Spindle assembly checkpoint protein Mad2-oocyte

Name: Reduced, Maturation inducing steroid receptor signalling, oocyte
Key event 692, AOP-Wiki

Part of:
- Cyclooxygenase inhibition leading to reproductive dysfunction via interference with meiotic prophase I /metaphase I transition (AOP 102, as key event)
- Cyclooxygenase inhibition leading to reproductive dysfunction via interference with spindle assembly checkpoint (AOP 103, as key event)